Pathway figure: SCFAs play a protective role as an intestinal barrier
Paper: Short-chain fatty acids in nonalcoholic fatty liver disease: New prospects for short-chain fatty acids as therapeutic targets. Xinyu Li, et al. Heliyon. 2024 Mar 15;10(5). PMC10937592, F2
Candidate Homo sapiens genes, from OCR of the figure and alias matching: HIF1A, EPAS1, HIF3A, ARNT, ARNT2, BMAL1, TJP1, CLDN7, FFAR2, AKT1, AKT2, AKT3, NLRP3, IRF6

Caption: SCFAs play a protective role as an intestinal barrier. Ethanol, LPS and toxic substances act on the intestinal epithelial barrier which could trigger an inflammatory response and cause damage to the intestinal barrier. Butyrate upregulates HIF target gene expression to enhance the epithelial barrier. Butyrate might enhance the abundance of tight junction proteins claudin-1 and ZO-1 through activation of Akt/mTOR mediated protein synthesis, which enhance the epithelial barrier. SCFAs bind GPR43 on colonic epithelial cells to stimulates K (+) efflux and hyperpolarization, which lead to NLRP3 inflammasome activation. The inflammasome pathway maintain the integrity of the intestinal barrier by ensuring the repair and cell survival under stress conditions. LPS, lipopolysaccharide; HIF, hypoxia-inducible factor; ZO-1, zonula occludens-1; GPR43, G protein-coupled receptor 43; NLRP3, NOD-like receptor thermal protein domain associated protein 3
